bisphenol A diglycidyl ether
Homo sapiens, Comparative Toxicogenomics Database, MeSH C019273

Bisphenol A diglycidyl ether results in increased expression of mRNA:
- ATF3, CXCL8, DNAJB4, GCLM (PMID 27965148)
- ADIPOQ, FABP4, LPL (PMID 22763116)

Bisphenol A diglycidyl ether results in decreased activity of protein:
- DIO1, DIO2, DIO3 (PMID 30561685)
- PPARG (PMID 21543282)

Bisphenol A diglycidyl ether affects the localization of protein:
- BAX, DIABLO (PMID 12788809)

Bisphenol A diglycidyl ether results in increased cleavage of protein:
- BID (PMID 12788809)

Bisphenol A diglycidyl ether results in decreased expression of mRNA:
- DLK1 (PMID 22763116)

Bisphenol A diglycidyl ether results in increased expression of protein:
- INSL3 (PMID 28482050)

Bisphenol A diglycidyl ether results in increased activity of protein:
- MTF1 (PMID 36534918)

Bisphenol A diglycidyl ether results in decreased susceptibility to protein:
- NTN1 (PMID 29162556)

Interactions in context:
- bisphenol A diglycidyl ether analog binds to and results in decreased activity of AR protein (PMID 15110108)
- bisphenol A diglycidyl ether inhibits the reaction [1-(methylimino-N-oxy)-6-(2-morpholinoethoxy)-3-phenyl-1H-indene-2-carboxylic acid ethyl ester inhibits the reaction [VEGFA protein results in decreased expression of BAX protein]] (PMID 21769449)
- bisphenol A diglycidyl ether inhibits the reaction [1-(methylimino-N-oxy)-6-(2-morpholinoethoxy)-3-phenyl-1H-indene-2-carboxylic acid ethyl ester inhibits the reaction [VEGFA protein results in increased expression of BCL2 protein]] (PMID 21769449)
- bisphenol A diglycidyl ether inhibits the reaction [1-(methylimino-N-oxy)-6-(2-morpholinoethoxy)-3-phenyl-1H-indene-2-carboxylic acid ethyl ester results in increased activity of CASP3 protein] (PMID 21769449)
- bisphenol A diglycidyl ether inhibits the reaction [PPARG protein promotes the reaction [mono-(2-ethylhexyl)phthalate results in increased activity of CASP3 protein]] (PMID 12927354)
- bisphenol A diglycidyl ether inhibits the reaction [Rosiglitazone results in increased expression of CAV1 protein] (PMID 16806087)
- bisphenol A diglycidyl ether inhibits the reaction [Rosiglitazone results in increased expression of CAV2 protein] (PMID 16806087)
- bisphenol A diglycidyl ether inhibits the reaction [Eicosapentaenoic Acid inhibits the reaction [Lipopolysaccharides results in increased expression of CCL2 mRNA]] (PMID 15698426)
- bisphenol A diglycidyl ether analog inhibits the reaction [Coumestrol binds to ESR1 protein] (PMID 32619634)
- bisphenol A diglycidyl ether inhibits the reaction [Coumestrol binds to ESR1 protein] (PMID 32619634)
- HSD17B4 gene SNP affects the susceptibility to bisphenol A diglycidyl ether (PMID 25622337)
- bisphenol A diglycidyl ether inhibits the reaction [NTN1 protein results in decreased expression of ICAM1 protein] (PMID 29162556)
- bisphenol A diglycidyl ether inhibits the reaction [NTN1 protein results in decreased expression of IL6 protein] (PMID 29162556)
- bisphenol A diglycidyl ether inhibits the reaction [IYD protein results in increased metabolism of Monoiodotyrosine] (PMID 33352258)
- bisphenol A diglycidyl ether inhibits the reaction [1-(methylimino-N-oxy)-6-(2-morpholinoethoxy)-3-phenyl-1H-indene-2-carboxylic acid ethyl ester inhibits the reaction [VEGFA protein results in increased phosphorylation of KDR protein]] (PMID 21769449)
- bisphenol A diglycidyl ether inhibits the reaction [1-(methylimino-N-oxy)-6-(2-morpholinoethoxy)-3-phenyl-1H-indene-2-carboxylic acid ethyl ester inhibits the reaction [VEGFA protein results in increased phosphorylation of MAPK1 protein]] (PMID 21769449)
- bisphenol A diglycidyl ether inhibits the reaction [1-(methylimino-N-oxy)-6-(2-morpholinoethoxy)-3-phenyl-1H-indene-2-carboxylic acid ethyl ester inhibits the reaction [VEGFA protein results in increased phosphorylation of MAPK3 protein]] (PMID 21769449)
- bisphenol A diglycidyl ether inhibits the reaction [NTN1 protein results in decreased expression of MPO protein] (PMID 29162556)
- bisphenol A diglycidyl ether inhibits the reaction [Pioglitazone results in increased expression of NPHS1 mRNA] (PMID 16687628)
- bisphenol A diglycidyl ether binds to and results in increased activity of NR1I2 protein (PMID 20869355)
- bisphenol A diglycidyl ether binds to and results in decreased activity of NR1I3 protein alternative form (PMID 20869355)
- bisphenol A diglycidyl ether promotes the reaction [Dexamethasone binds to NR3C1 protein] (PMID 15187150)
- bisphenol A diglycidyl ether inhibits the reaction [NTN1 protein results in decreased expression of RELA protein] (PMID 29162556)
- bisphenol A diglycidyl ether inhibits the reaction [NTN1 protein results in decreased expression of TNF protein] (PMID 29162556)
- bisphenol A diglycidyl ether inhibits the reaction [1-(methylimino-N-oxy)-6-(2-morpholinoethoxy)-3-phenyl-1H-indene-2-carboxylic acid ethyl ester inhibits the reaction [VEGFA protein results in increased phosphorylation of PIK3R1 protein]] (PMID 21769449)
- bisphenol A diglycidyl ether inhibits the reaction [Vincristine results in decreased phosphorylation of PIK3R1 protein] (PMID 36181250)
- bisphenol A diglycidyl ether binds to and results in decreased activity of PPARG protein (PMID 12927354, 14998300, 15187150)
- bisphenol A diglycidyl ether binds to and results in increased localization of and results in increased activity of PPARG protein (PMID 11030710)
- bisphenol A diglycidyl ether inhibits the reaction [Capsaicin results in increased activity of PPARG protein] (PMID 15383218)
- bisphenol A diglycidyl ether inhibits the reaction [[cis-9, trans-11-conjugated linoleic acid co-treated with trans-10,cis-12-conjugated linoleic acid] results in increased expression of PPARG protein] (PMID 36875279)
- bisphenol A diglycidyl ether inhibits the reaction [Docosahexaenoic Acids results in increased activity of PPARG protein] (PMID 15698426)
- bisphenol A diglycidyl ether inhibits the reaction [Eicosapentaenoic Acid results in increased activity of PPARG protein] (PMID 15698426)
- bisphenol A diglycidyl ether inhibits the reaction [Indomethacin results in increased activity of PPARG protein] (PMID 12485869)
- bisphenol A diglycidyl ether inhibits the reaction [PPARG protein results in increased susceptibility to Troglitazone] (PMID 12824901)
- bisphenol A diglycidyl ether inhibits the reaction [Rosiglitazone results in increased activity of PPARG protein] (PMID 30138673)
- bisphenol A diglycidyl ether inhibits the reaction [1-(methylimino-N-oxy)-6-(2-morpholinoethoxy)-3-phenyl-1H-indene-2-carboxylic acid ethyl ester results in increased expression of PRODH mRNA] (PMID 17535976)
- bisphenol A diglycidyl ether inhibits the reaction [Rosiglitazone results in increased expression of PRODH mRNA] (PMID 17535976)
- bisphenol A diglycidyl ether inhibits the reaction [1-(methylimino-N-oxy)-6-(2-morpholinoethoxy)-3-phenyl-1H-indene-2-carboxylic acid ethyl ester inhibits the reaction [VEGFA protein results in increased expression of PTEN protein]] (PMID 21769449)
- bisphenol A diglycidyl ether inhibits the reaction [1-(methylimino-N-oxy)-6-(2-morpholinoethoxy)-3-phenyl-1H-indene-2-carboxylic acid ethyl ester results in increased expression of PTEN protein] (PMID 16806087)
- bisphenol A diglycidyl ether inhibits the reaction [Rosiglitazone results in increased expression of PTEN protein] (PMID 16806087)
- bisphenol A diglycidyl ether inhibits the reaction [Rosiglitazone inhibits the reaction [VEGFA protein results in increased expression of PTGS2 protein]] (PMID 20032081)
- bisphenol A diglycidyl ether inhibits the reaction [ciglitazone promotes the reaction [SR 11237 results in increased expression of RARB protein]] (PMID 12839938)
- bisphenol A diglycidyl ether inhibits the reaction [Docosahexaenoic Acids inhibits the reaction [Lipopolysaccharides results in increased activity of RELA protein]] (PMID 15698426)
- bisphenol A diglycidyl ether inhibits the reaction [Eicosapentaenoic Acid inhibits the reaction [Lipopolysaccharides results in increased activity of RELA protein]] (PMID 15698426)
- bisphenol A diglycidyl ether inhibits the reaction [1-(methylimino-N-oxy)-6-(2-morpholinoethoxy)-3-phenyl-1H-indene-2-carboxylic acid ethyl ester results in decreased susceptibility to VEGFA protein] (PMID 21769449)

Effects on cell and tissue processes:
- [benzyloxycarbonyl-leucyl-glutamyl-histidyl-aspartic acid fluoromethyl ketone results in decreased activity of CASP9 protein] inhibits the reaction [bisphenol A diglycidyl ether results in increased apoptotic process], in Jurkat Cells (PMID 11879183)
- bisphenol A diglycidyl ether inhibits the reaction [1-(methylimino-N-oxy)-6-(2-morpholinoethoxy)-3-phenyl-1H-indene-2-carboxylic acid ethyl ester results in increased apoptotic process], in Mammary Glands, Human, Cell Line, Tumor (PMID 16806087)
- bisphenol A diglycidyl ether inhibits the reaction [Capsaicin results in increased apoptotic process], in HT29 Cells (PMID 15383218)
- bisphenol A diglycidyl ether inhibits the reaction [Rosiglitazone results in increased apoptotic process], in Mammary Glands, Human, Cell Line, Tumor (PMID 16806087)
- bisphenol A diglycidyl ether inhibits the reaction [Troglitazone results in increased apoptotic process], in Stomach, Cell Line, Tumor (PMID 12824901)
- bisphenol A diglycidyl ether inhibits the reaction [Vincristine results in increased apoptotic process], in Blood, Cell Line, Tumor (PMID 36181250)
- bisphenol A diglycidyl ether promotes the reaction [Indomethacin results in increased apoptotic process], in HCT116 Cells (PMID 11879183)
- bisphenol A diglycidyl ether promotes the reaction [Indomethacin results in increased apoptotic process], in Jurkat Cells (PMID 11879183)
- bisphenol A diglycidyl ether results in increased apoptotic process, in HCT116 Cells (PMID 11879183, 21296151)
- bisphenol A diglycidyl ether results in increased apoptotic process, in Jurkat Cells (PMID 11879183)
- bisphenol A diglycidyl ether inhibits the reaction [Vincristine results in decreased beta-tubulin binding], in Blood, Cell Line, Tumor (PMID 36181250)
- bisphenol A diglycidyl ether affects cellular calcium ion homeostasis, in Spermatozoa, Intracellular Space (PMID 32508751)
- [bisphenol A diglycidyl ether affects cellular calcium ion homeostasis] which results in increased import of Calcium, in Spermatozoa, Intracellular Space (PMID 32508751)
- bisphenol A diglycidyl ether inhibits the reaction [[Progesterone affects cellular calcium ion homeostasis] which results in increased import of Calcium], in Spermatozoa, Intracellular Space (PMID 32508751)
- RU 1968 inhibits the reaction [[bisphenol A diglycidyl ether affects cellular calcium ion homeostasis] which results in increased import of Calcium], in Spermatozoa, Intracellular Space (PMID 32508751)
- bisphenol A diglycidyl ether inhibits the reaction [Vincristine results in decreased cellular metabolic process], in Blood, Cell Line, Tumor (PMID 36181250)
- [bisphenol A diglycidyl ether results in decreased susceptibility to Vincristine] inhibits the reaction [Vincristine results in decreased cellular metabolic process], in Blood, Cell Line, Tumor (PMID 36181250)
- [cis-9, trans-11-conjugated linoleic acid co-treated with trans-10,cis-12-conjugated linoleic acid co-treated with bisphenol A diglycidyl ether] results in decreased cellular metabolic process, in HCT116 Cells (PMID 36875279)
- bisphenol A diglycidyl ether affects circadian rhythm, in Blood, Cell Line, Tumor (PMID 36181250)
- [[cis-9, trans-11-conjugated linoleic acid co-treated with trans-10,cis-12-conjugated linoleic acid co-treated with bisphenol A diglycidyl ether] affects mitotic cell cycle process] which results in increased G0 to G1 transition, in HCT116 Cells (PMID 36875279)
- bisphenol A diglycidyl ether affects glucose import, in HCT116 Cells (PMID 36875279)
- [bisphenol A diglycidyl ether affects glucose import] which results in increased import of Deoxyglucose, in HCT116 Cells (PMID 36875279)
- [cis-9, trans-11-conjugated linoleic acid co-treated with trans-10,cis-12-conjugated linoleic acid co-treated with bisphenol A diglycidyl ether] affects glucose import, in HCT116 Cells (PMID 36875279)
- [[cis-9, trans-11-conjugated linoleic acid co-treated with trans-10,cis-12-conjugated linoleic acid co-treated with bisphenol A diglycidyl ether] affects glucose import] which results in decreased import of Deoxyglucose, in HCT116 Cells (PMID 36875279)
- [cis-9, trans-11-conjugated linoleic acid co-treated with trans-10,cis-12-conjugated linoleic acid] inhibits the reaction [[bisphenol A diglycidyl ether affects glucose import] which results in increased import of Deoxyglucose], in HCT116 Cells (PMID 36875279)
- bisphenol A diglycidyl ether inhibits the reaction [[Vincristine affects mitotic cell cycle process] which results in increased mitotic G2 phase], in Blood, Cell Line, Tumor (PMID 36181250)
- [cis-9, trans-11-conjugated linoleic acid co-treated with trans-10,cis-12-conjugated linoleic acid co-treated with bisphenol A diglycidyl ether] affects mitotic cell cycle process, in HCT116 Cells (PMID 36875279)
- [cis-9, trans-11-conjugated linoleic acid co-treated with trans-10,cis-12-conjugated linoleic acid co-treated with bisphenol A diglycidyl ether] affects NAD metabolic process, in HCT116 Cells (PMID 36875279)
- [[cis-9, trans-11-conjugated linoleic acid co-treated with trans-10,cis-12-conjugated linoleic acid co-treated with bisphenol A diglycidyl ether] affects NAD metabolic process] which results in increased abundance of NAD, in HCT116 Cells (PMID 36875279)
- bisphenol A diglycidyl ether inhibits the reaction [NTN1 protein results in increased negative regulation of microglial cell activation], in Brain, Microglia (PMID 29162556)
- [cis-9, trans-11-conjugated linoleic acid co-treated with trans-10,cis-12-conjugated linoleic acid co-treated with bisphenol A diglycidyl ether] affects prostaglandin metabolic process, in HCT116 Cells (PMID 36875279)
- [[cis-9, trans-11-conjugated linoleic acid co-treated with trans-10,cis-12-conjugated linoleic acid co-treated with bisphenol A diglycidyl ether] affects prostaglandin metabolic process] which affects the abundance of Dinoprostone, in HCT116 Cells (PMID 36875279)
- bisphenol A diglycidyl ether affects regulation of mitochondrial membrane potential, in Jurkat Cells (PMID 11879183)
- bisphenol A diglycidyl ether results in decreased testosterone biosynthetic process, in Testis (PMID 28482050)
